4-Coumaroylshikimate
KEGG compound C02947
Also called: trans-5-O-(4-Coumaroyl)shikimate

Properties:
* Formula: C16H16O7
* Exact mass: 320.0896
* Mol weight: 320.29

Reactions:
* p-Coumaroyl-CoA + Shikimate <=> CoA + 4-Coumaroylshikimate (R02416, EC 2.3.1.133)
* 4-Coumaroylshikimate + [Reduced NADPH---hemoprotein reductase] + Oxygen <=> 5-O-Caffeoylshikimic acid + [Oxidized NADPH---hemoprotein reductase] + H2O (R06582, EC 1.14.14.96)

Pathways:
* Phenylpropanoid biosynthesis (map00940)
* Flavonoid biosynthesis (map00941)
* Stilbenoid, diarylheptanoid and gingerol biosynthesis (map00945)
* Metabolic pathways (map01100)
* Biosynthesis of secondary metabolites (map01110)

Modules:
* Monolignol biosynthesis, phenylalanine/tyrosine => monolignol (M00039)

Classification:
* Phytochemical compounds > Phenylpropanoids > Monolignols > Paracoumaryl alcohol derivatives

Cross-references:
* PubChem: 5866
* ChEBI: 16428
* PDB-CCD: SKT[PDBj]
* NIKKAJI: J2.380.119A
